# PI3K complex

Organism: Homo sapiens

## Subunits
Phosphatidylinositol 3-kinase regulatory subunit alpha (PIK3R1, UniProt P27986). Binds to activated (phosphorylated) protein-Tyr kinases, through its SH2 domain, and acts as an adapter, mediating the association of the p110 catalytic unit to the plasma membrane. Necessary for the insulin-stimulated increase in glucose uptake and glycogen synthesis in insulin-sensitive tissues
Phosphatidylinositol 3-kinase regulatory subunit beta (PIK3R2, UniProt O00459). Binds to activated (phosphorylated) protein-tyrosine kinases, through its SH2 domain, and acts as an adapter, mediating the association of the p110 catalytic unit to the plasma membrane
Phosphatidylinositol 3-kinase regulatory subunit gamma (PIK3R3, UniProt Q92569). Binds to activated (phosphorylated) protein-tyrosine kinases through its SH2 domain and regulates their kinase activity. During insulin stimulation, it also binds to IRS-1

## Reactions catalysed
PIP2 => PIP3

## Regulation
GRB2-associated-binding protein 1 activates (+) PI3K complex
PI3K complex activates (+) Akt complex
GTPase KRas activates (+) PI3K complex